Peptidoglycan recycling in Xanthomonas oryzae pv. oryzae (strain MAFF 311018)

Class: Cell wall biogenesis

Member: Anhydro-N-acetylmuramic acid kinase, gene anmK (XOO0478), UniProt Q2P894, EC 2.7.1.170
  1,6-anhydro-N-acetyl-beta-muramate + ATP + H2O = N-acetyl-D-muramate 6-phosphate + ADP + H(+) [RHEA:24952]
  Function: Catalyzes the specific phosphorylation of 1,6-anhydro-N-acetylmuramic acid (anhMurNAc) with the simultaneous cleavage of the 1,6-anhydro ring, generating MurNAc-6-P. Is required for the utilization of anhMurNAc either imported from the medium or derived from its own cell wall murein, and thus plays a role in cell wall recycling.
  Evidence for the pathway: by sequence model
Member: Beta-hexosaminidase, gene nagZ (XOO1762), UniProt Q2P4L0, EC 3.2.1.52
  Hydrolysis of terminal non-reducing N-acetyl-D-hexosamine residues in N-acetyl-beta-D-hexosaminides.
  Location: Cytoplasm
  Function: Plays a role in peptidoglycan recycling by cleaving the terminal beta-1,4-linked N-acetylglucosamine (GlcNAc) from peptide-linked peptidoglycan fragments, giving rise to free GlcNAc, anhydro-N-acetylmuramic acid and anhydro-N-acetylmuramic acid-linked peptides.
  Evidence for the pathway: by sequence model
